MNXR151337: reaction in the MetaNetX namespace

Reaction: 5'-deoxyadenosine + 2 H(+) + L-methionine + 3,8-divinyl protochlorophyllide a = Mg-13(1)-oxoprotoporphyrin 13-monomethyl ester + S-adenosyl-L-methionine
Mass and charge balanced.
Compounds:
- 5'-deoxyadenosine (MNXM1103313; chebi:17319), C10H13N5O3, charge 0, SMILES C[C@H]1O[C@@H](N2C=NC3=C2N=CN=C3N)[C@H](O)[C@@H]1O
- H(+) (MNXM1; mnx:PROTON), H, charge 1, SMILES [H+]
- L-methionine (MNXM738804; chebi:57844), C5H11NO2S, charge 0, SMILES CSCC[C@H]([NH3+])C(=O)[O-]
- 3,8-divinyl protochlorophyllide a (MNXM741310; metacycM:DIVINYL-PROTOCHLOROPHYLLIDE-A), C35H28MgN4O5, charge -2, SMILES C=CC1=C(C)C2=CC3=C(C=C)C(C)=C4C=C5C(C)=C(CCC(=O)[O-])C6=N5~[Mg]5(N43)N3C(=CC1=N2~5)C(C)=C1C(=O)[C-](C(=O)OC)C6=C13
- Mg-13(1)-oxoprotoporphyrin 13-monomethyl ester (MNXM1352; chebi:60490), C35H31MgN4O5, charge -1, SMILES C=CC1=C(C)C2=CC3=[N+]4C(=CC5=C(C(=O)CC(=O)OC)C(C)=C6C=C7C(C=C)=C(C)C8=[N+]7[Mg-2]4(N2C1=C8)N65)C(CCC(=O)[O-])=C3C
- S-adenosyl-L-methionine (MNXM1363767; chebi:59789), C15H23N6O5S, charge 1, SMILES C[S+](CC[C@H]([NH3+])C(=O)[O-])C[C@H]1O[C@@H](N2C=NC3=C2N=CN=C3N)[C@H](O)[C@@H]1O

The same reaction in each source database:
- MetaCyc RXN-8799: S-adenosyl-L-methionine + 131-oxo-magnesium-protoporphyrin IX 13-monomethyl ester => 3,8-divinyl protochlorophyllide a + 5'-deoxyadenosine + L-methionine + 2 H+
